H-NS regulon
Escherichia coli, CollecTF

Regulator gene: P0ACF8, DNA-binding transcriptional dual regulator H-NS

Repressed targets (1):
- D616_p58022: site GCCATGAAA at NC_019062.1:10991-10999, Beta-gal reporter assay, EMSA, PSSM site search, PMID 21778209
